Organism: Homo sapiens
Source: CancerGeneCensus, chr band

Members (6):
1. BLM, CHD2, CRTC3, FES, IDH2, POLG

Category: 15q26.1